# Type VI collagen
Organism: Homo sapiens
Source: UniProt family, family

Members (5):
1. COL6A1, COL6A2, COL6A3, COL6A5, COL6A6